dipalmitin
Mus musculus, Comparative Toxicogenomics Database, MeSH C005071

Interactions in context:
- [LIPC gene mutant form co-treated with LIPG gene mutant form] results in decreased abundance of dipalmitin (PMID 24777581)
- LIPC gene mutant form results in decreased abundance of dipalmitin (PMID 24777581)
- LIPG gene mutant form results in decreased abundance of dipalmitin (PMID 24777581)
